SynGO synapse annotation of Clmp
GO-CAM causal activity model. Organism: Mus musculus.
Rationale: Figure 2: Subcellular fractionation patterns of Clmp protein in the rat brain showed Clmp is enriched in synaptic, but not PSD, fractions. In HEK293T cells, co-immunoprecipitation of Clmp and PSD-95 (DLG4) showed these proteins do not form a complex (Clmp relatives like IgSF11 are known to interact with PSD-95). Clmp does not have a functional PDZ-binding motif. Figure 3: "Clmp deletion leads to changes in AMPAR, KAR, and NMDAR mEPSCs in Clmp-/- CA3 neurons; increased frequency and amplitude of AMPAR mEPSCs, increased frequency, amplitude, and decay time constant of KAR mEPSCs, and decreased frequency of NMDAR mEPSCs." Figure 5: Extracellular and cytoplasmic regions of Clmp interact with AMPARs and KARs. Figure 7: Increased extrasynaptic KAR currents and decreased extrasynaptic NMDAR currents in Clmp-/- hippocampal CA3 neurons. Based on the known transmembrane topology of this protein, "integral component of ... membrane" term was selected.. Experimental description: M&M: "The Clmp-/- mice used in the present study were originally generated by Genentech, Inc. (Tang et al., 2010)." antibody: "Peptides containing mouse Clmp (aa 345-373) were used to immunize guinea pigs (2090). The specificity of anti-Clmp antibodies (2090) was confirmed by immunoblot experiments using Clmp-/- whole-brain lysates."

Annotated activities:
1. activity of Clmp [cell fractionation, cell-based assay, direct assay, knockout, patch-clamp recording: PMID 33408624]
   occurs in: postsynaptic membrane [PMID 33408624]

Gene products: Clmp